Bile acid biosynthesis in Bifidobacterium animalis subsp. lactis (strain AD011)

Class: Lipid metabolism

Member: Bile salt hydrolase/transferase, gene bsh (BLA_1379), UniProt B8DUI5, EC 2.3.1.-, 3.5.1.74, 3.5.1.24, 3.5.1.-
  glycocholate + H2O => cholate + glycine [RHEA:19353]
  glycodeoxycholate + H2O => deoxycholate + glycine [RHEA:47552]
  glycochenodeoxycholate + H2O => chenodeoxycholate + glycine [RHEA:47112]
  taurocholate + H2O => cholate + taurine [RHEA:47108]
  taurodeoxycholate + H2O => deoxycholate + taurine [RHEA:47556]
  taurochenodeoxycholate + H2O => chenodeoxycholate + taurine [RHEA:16309]
  an L-alpha-amino acid + cholate => an N-choloyl-L-alpha-amino acid + H2O [RHEA:79087] PMID:40446798
  an L-alpha-amino acid + taurocholate => an N-choloyl-L-alpha-amino acid + taurine [RHEA:79091]
  cholate + L-alanine => L-alanocholate + H2O [RHEA:79131]
  taurocholate + L-alanine => L-alanocholate + taurine [RHEA:79135]
  cholate + L-serine => L-serocholate + H2O [RHEA:79139]
  taurocholate + L-serine => L-serocholate + taurine [RHEA:79143]
  cholate + L-histidine => L-histidocholate + H2O [RHEA:79099]
  taurocholate + L-histidine => L-histidocholate + taurine [RHEA:79103]
  cholate + L-tryptophan => L-tryptophanocholate + H2O [RHEA:85423] PMID:40446798
  Function: Possesses dual functions in bile acid metabolism (By similarity). Acts as a bile salt hydrolase that catalyzes the deconjugation of glycine- and taurine-linked bile salts, which occurs naturally in the intestines of humans, releasing amino acid residues and deconjugated bile salts (bile acids) (By similarity). Can hydrolyze the amide bond in all six major human conjugated bile salts, namely glycocholate (GCA), glycodeoxycholate (GDCA), glycochenodeoxycholate (GCDCA), taurocholate (TCA), taurodeoxycholate (TDCA) and taurochenodeoxycholate (TCDCA) (By similarity). Also acts as an amine N-acyltransferase that conjugates a wide variety of amino acids to conjugated and non-conjugated bile acids, thus producing bacterial bile acid amidates (BBAAs) - also named microbially conjugated bile acids (MCBAs) - in the gastrointestinal tract (PubMed:40446798). Catalyzes formation of L-tryptophanocholate (Trp-CA), a BBAA that acts as a ligand for host G protein-coupled receptor MRGPRE, thereby triggering host signaling pathways that improve glucose tolerance (PubMed:40446798).
  Evidence for the pathway: experimental (PMID:40446798)
